Pathway figure: NFKB and its crosstalk with endoplasmic reticulum stress in atherosclerosis
Paper: NF-κB and its crosstalk with endoplasmic reticulum stress in atherosclerosis. Wenjing Li, et al. Front Cardiovasc Med. 2022;9:988266. PMC9530249, F3
Automatic matches of the figure's words to Homo sapiens gene names (unchecked): NOX4, ATF6, XBP1, GSK3B, UNK, MAVS, TRAF2, NOD1, ATF4, NLRP3, EIF2A, TRIM13, IL1B
Automatic matches of the figure's words to Mus musculus gene names (unchecked): Nox4, Atf6, Xbp1, Gsk3b, Unk, Mavs, Traf2, Nod1, Atf4, Nlrp3, Eif2a, Trim13

Caption: Crosstalk of NF-κB and ER stress. Three branches of UPR (IRE1α, PERK, and ATF6) of ER stress are able to intersect with NF-κB. Activated IRE1α recruits TRAF2, which activates JNK and then AP-1 or associates with IKK probably via NOD1/2 and RIP2. IRE1α is also linked with the RIDD/RIG-I/MAVS pathway and GSK3β to activate NF-κB. IRE1α oligomerization increases XBP-1 expression which might be associated with decreased NF-κB expression, but GSK3β activation inhibits IRE1α-dependent XBP-1 splicing. PERK branch can induce NF-κB activation essentially by translation attenuation of the free IκBα mediated by phosphorylated eIF2α. Additionally, PERK-eIF2α could also contributes to inflammation via ATF4 or PI3K-Akt pathway. Both of NOD1 and Nrf2 could be activated by PERK and IRE1, but Nrf2 has both positive and negative effects on NF-κB, dependent on cellular circumstances. Through the ATF6 branch transient phosphorylation of Akt activates NF-κB, whereas ATF6 activation could inhibit Akt-GSK3β and enhance NF-κB signaling. Additionally, ER E3 ubiquitin ligase, TRIM13 ubiquitylates NEMO and prevents nuclear translocation of NF-κB. CHOP could be activated by all three branches of UPR, causing ROS-mediated ER stress and NF-κB inhibition or activation. ER stress-induced NLRP3 inflammasome is dependent on NF-κB and UPR activation. Signal 1 of NLRP3 inflammasome activation is transcriptional upregulation of NLRP3 along with pro-IL-1β provided by NF-κB. Signal 2 is a posttranscriptional modification which can be provided by ROS. NF-κB controls the levels of ROS by regulating anti-oxidant and pro-oxidant genes, and ROS in turn inhibits or enhances the DNA binding activity of NF-κB itself, depending on modifications of NF-κB. ROS also regulates the IKK complex and phosphorylates IκBα. ROS produced by Nox4 transduces ER stress signals to the UPR to maintain homeostasis, whereas ROS produced by ERO1 or mitochondrial damage leads to cell death. ROS, NF-κB, NLRP3 inflammasome and the production of IL-1β and IL-18, in turn, trigger chronic ER stress.
